4-ethylphenol
Mus musculus, Comparative Toxicogenomics Database, MeSH C042291

4-ethylphenol affects the localization of protein:
- Esr1, Esr2 (PMID 20950447)

4-ethylphenol results in increased phosphorylation of protein:
- Mapk1, Mapk3 (PMID 20950447)

4-ethylphenol results in increased expression of mRNA:
- Il4 (PMID 16169028)

4-ethylphenol results in increased expression of protein:
- Il4 (PMID 16169028)

4-ethylphenol results in increased secretion of protein:
- Prl (PMID 20950447)

Interactions in context:
- 4-ethylphenol inhibits the reaction [Estradiol results in increased phosphorylation of MAPK1 protein] (PMID 20950447)
- 4-ethylphenol inhibits the reaction [Estriol results in increased phosphorylation of MAPK1 protein] (PMID 20950447)
- 4-ethylphenol inhibits the reaction [Estrone results in increased phosphorylation of MAPK1 protein] (PMID 20950447)
- 4-ethylphenol inhibits the reaction [Estradiol results in increased phosphorylation of MAPK3 protein] (PMID 20950447)
- 4-ethylphenol inhibits the reaction [Estriol results in increased phosphorylation of MAPK3 protein] (PMID 20950447)
- 4-ethylphenol inhibits the reaction [Estrone results in increased phosphorylation of MAPK3 protein] (PMID 20950447)
- 4-ethylphenol affects the reaction [Estriol results in increased secretion of PRL protein] (PMID 20950447)
- 4-ethylphenol inhibits the reaction [Estradiol results in increased secretion of PRL protein] (PMID 20950447)
- 4-ethylphenol inhibits the reaction [Estrone results in increased secretion of PRL protein] (PMID 20950447)

Effects on cell and tissue processes:
- [aristolochic acid I affects hydrocarbon metabolic process] which results in increased abundance of 4-ethylphenol, in Serum (PMID 39098565)
